ModelSEED model template for Gram-negative bacteria, version 7. Each reaction is followed by the functional roles that bring it into a model.

NAD + Isocitrate => NADH + CO2 + 2-Oxoglutarate (rxn00505; conditional)
2-Oxoglutarate + TPP + H+ => CO2 + 3-Carboxy-1-hydroxypropyl-ThPP (rxn00441; conditional)
  requires: 2-oxoglutarate dehydrogenase E1 component (EC 1.2.4.2)
Lipoamide + 3-Carboxy-1-hydroxypropyl-ThPP <=> TPP + S-Succinyldihydrolipoamide (rxn02376; conditional)
  requires: 2-oxoglutarate dehydrogenase E1 component (EC 1.2.4.2)
Succinyl-CoA + Dihydrolipoamide <=> CoA + S-Succinyldihydrolipoamide (rxn01872; conditional)
  requires: Dihydrolipoamide succinyltransferase component (E2) of 2-oxoglutarate dehydrogenase complex (EC 2.3.1.61)
CoA + Succinate + ITP <=> Phosphate + Succinyl-CoA + IDP (rxn00520; conditional)
  requires: Succinyl-CoA ligase [GDP-forming] beta chain (EC 6.2.1.4)
NADP + Isocitrate <=> NADPH + H+ + Oxalosuccinate (rxn01387; conditional)
  requires: Isocitrate dehydrogenase [NADP] (EC 1.1.1.42)
H+ + Oxalosuccinate => CO2 + 2-Oxoglutarate (rxn00199; conditional)
  requires: Isocitrate dehydrogenase [NADP] (EC 1.1.1.42)

These steps belong to the pathway Citrate cycle (TCA cycle).